Regulation of PD-L1(CD274) Post-translational modification

Organism: Homo sapiens
Source: Reactome R-HSA-9909615

Part of: Regulation of PD-L1(CD274) expression
Sub-pathways:
- GSK3B-mediated proteasomal degradation of PD-L1(CD274)
- SPOP-mediated proteasomal degradation of PD-L1(CD274)
- AMPK-induced ERAD and lysosome mediated degradation of PD-L1(CD274)
- PD-L1(CD274) glycosylation and translocation to plasma membrane

Post-translational modification (PTM) of CD274 (PD-L1) is a crucial regulatory mechanism that significantly impacts its stability, surface presentation and interaction with its receptor PD-1, thus modulating normal immune function and immune response in cancers by influencing tumor immune evasion (Yu et al., 2021, Hsu et al., 2018, Feng et al., 2023). PTMs of PD-L1 includes glycosylation (Li et al., 2018), ubiquitination/de-ubiquitination (Schulz et al., 2019, Zhang et al., 2021), phosphorylation (Li et al., 2018, Cha et al., 2018, Zhao et al, 2022, Zhang et al., 2018). These post-translational modifications collectively modulate the effectiveness of PD-L1 in immune checkpoint pathways and have significant implications for the development of immune therapies targeting PD-L1 in various diseases, including cancer. These processes reveal potential therapeutic targets for enhancing the efficacy of PD-L1 inhibitors by manipulating its post-translational regulation (Ming et al.,2021, Yamaguchi et al.,2022)
References, PMID: 35385574, 30118680, 27572267, 30728908, 30442814, 34315872, 33413496, 29160310, 35132224, 34829931, 37554324

Genes (sub-pathways included) (89): 10090, 7335, 9758, ADRM1, B3GNT3, BTRC, CCND1, CD274, CDK4, COPS5, CSNK2A1, CSNK2A2, CSNK2B, CUL1, CUL3, DAD1, DDOST, DERL1, DERL2, DERL3, ERLEC1, ERLIN1, ERLIN2, GSK3B, JAK1, MAGT1, MIB2, NEK2, OS9, OST4, OSTC, PDCD1, PDCD1LG2, PRKAA1, PRKAA2, PRKAB1, PRKAB2, PRKAG1, PRKAG2, PRKAG3, PSMA1, PSMA2, PSMA3, PSMA4, PSMA5, PSMA6, PSMA7, PSMB1, PSMB2, PSMB3, PSMB4, PSMB5, PSMB6, PSMB7, PSMC1, PSMC2, PSMC3, PSMC4, PSMC5, PSMC6, PSMD1, PSMD11, PSMD12, PSMD13, PSMD14, PSMD2, PSMD3, PSMD6, PSMD7, PSMD8, RBX1, RNF185, RNF5, RPN1, RPN2, RPS27A, SEL1L, SEM1, SKP1, SPOP, STT3A, STT3B, TMEM258, TUSC3, UBA52, UBB, UBC, VCP, YWHAG